Fgf18 (MGI:MGI:1277980)
GO-CAM causal activity model. Organism: Mus musculus.

Annotated activities:
- Fgf18 has fibroblast growth factor receptor binding [author statement supported by traceable reference: PMID 11937493]
- Fgf18 acts causally upstream of or within chondrocyte development (occurs in hindlimb digit 1 metatarsal; results in development of hypertrophic chondrocyte) [mutant phenotype: PMID 17014841]
- Fgf18 acts causally upstream of or within angiogenesis [mutant phenotype: PMID 17014841]
- Fgf18 acts causally upstream of or within fibroblast growth factor receptor signaling pathway (occurs in mesenchymal stem cell; occurs in future arm mesenchyme) [genetic interaction: PMID 15781473]
- Fgf18 acts causally upstream of or within positive regulation of chondrocyte differentiation (occurs in future arm mesenchyme) [genetic interaction: PMID 15781473]
- Fgf18 acts causally upstream of or within positive regulation of cell population proliferation [mutant phenotype: PMID 17014841]
- Fgf18 acts causally upstream of or within intramembranous ossification [mutant phenotype: PMID 17014841]
- Fgf18 acts causally upstream of or within chondrocyte development (occurs in hindlimb digit 3 metatarsal; results in development of hypertrophic chondrocyte) [mutant phenotype: PMID 17014841]
- Fgf18 acts causally upstream of or within positive regulation of vascular endothelial growth factor receptor signaling pathway [mutant phenotype: PMID 17014841]
- Fgf18 acts causally upstream of or within chondrocyte development (occurs in hindlimb digit 2 metatarsal; results in development of hypertrophic chondrocyte) [mutant phenotype: PMID 17014841]
- Fgf18 acts causally upstream of or within endochondral ossification (occurs in forelimb) [mutant phenotype: PMID 17014841]
- Fgf18 acts causally upstream of or within ossification [mutant phenotype: PMID 11937494]
- Fgf18 acts causally upstream of or within endochondral ossification (occurs in rib) [mutant phenotype: PMID 17014841]
- Fgf18 acts causally upstream of or within positive regulation of ERK1 and ERK2 cascade [direct assay: PMID 11741978]
- Fgf18 acts causally upstream of or within chondrocyte development (occurs in hindlimb digit 5 metatarsal; results in development of hypertrophic chondrocyte) [mutant phenotype: PMID 17014841]
- Fgf18 acts causally upstream of or within lung development (results in development of lung) [mutant phenotype: PMID 15336546]
- Fgf18 acts causally upstream of or within signal transduction [author statement supported by traceable reference: PMID 11937493]
- Fgf18 acts causally upstream of or within chondrocyte development (occurs in hindlimb digit 4 metatarsal; results in development of hypertrophic chondrocyte) [mutant phenotype: PMID 17014841]